Mst1r (MGI:MGI:99614)
Organism: Mus musculus
Type: Gene Ontology causal activity model

Annotated activities:
- Mst1r acts causally upstream of or within response to virus [PMID 10508511]
Other statements:
- Mst1r (located in plasma membrane) [PMID 12606483]
- Mst1r (located in stress fiber) [PMID 12606483]
- Mst1r (located in vacuole) [PMID 25049204]